# Organic zwitterions/cation transporters (OCTN)
Organism: Homo sapiens
Source: scConnect, family

Members (3):
1. SLC22A16, SLC22A4, SLC22A5